An enzyme

Reaction
* (3S)-2,3-epoxy-2,3-dihydrosqualene = baccharis oxide

Reactions in KEGG
* (S)-2,3-Epoxysqualene <=> Baccharis oxide (R09911)

Substrates
* (3S)-2,3-epoxy-2,3-dihydrosqualene

Products
* baccharis oxide

Name of this enzyme: baccharis oxide synthase
EC 5.4.99.51
Class: Isomerases > Intramolecular transferases > Transferring other groups
Systematic name: (3S)-2,3-epoxy-2,3-dihydrosqualene mutase (cyclizing, baccharis-oxide-forming)

Comment
* The enzyme from Stevia rebaudiana also gives traces of other triterpenoids.

Orthologs
* baccharis oxide synthase (BOS, K21943)

History
* EC 5.4.99.51 created 2011

References
* Shibuya M et al. Biosynthesis of baccharis oxide, a triterpene with a 3,10-oxide bridge in the A-ring. Org Lett 10:5071-4 (2008) PMID:18850716
